Tryptophan permease (TAT2, YOL020W, UniProt P38967); also called Tryptophan amino acid transporter

Organism: Saccharomyces cerevisiae S288C
Location: Membrane; Multi-pass membrane protein
General function: Involved in transport
Specific function: Required for high-affinity tryptophan transport. Also transports cysteine, phenyalanine and tyrosine

Metabolites
Glycine; L-Cysteine; L-Tryptophan; L-Alanine; L-Phenylalanine; L-Tyrosine; hydron

Gene Ontology
Component: membrane; membrane part; intrinsic to membrane; integral to membrane; cell part
Function: transporter activity; transmembrane transporter activity; active transmembrane transporter activity; amine transmembrane transporter activity; amino acid transmembrane transporter activity; catalytic activity
Process: amine transport; amino acid transport; transmembrane transport; establishment of localization; transport

References
PMID 7523855, PMID 8058037, PMID 9169874, PMID 10467005, PMID 10654085, PMID 14562106, PMID 16847258